Pathway figure: Interaction network of microRNAs identified potential mRNA targets involved in clinical features of antiphospholipid syndrome
Paper: Circulating microRNAs as biomarkers of disease and typification of the atherothrombotic status in antiphospholipid syndrome. Carlos Pérez-Sánchez, et al. Haematologica. 2018 May;103(5):908-918. PMC5927979, Figure 2
Possible Homo sapiens genes, matched automatically to the figure's text: VEGFA, AXL, BMPR2, DGKE, INSR, E2F3, EDNRB, HIVEP1, PPARD, ZMYM2, SCNN1G, AKAP13, SBF2, ANKRD29, SAMD12, BPTF, RASL12, PTPRM, CACNB2, CCL2, CD47, DOCK4, NNT, PARVA, MATN2, MEF2A, LAMP2

Caption: Interaction network of microRNAs identified potential mRNA targets involved in clinical features of antiphospholipid syndrome. Using microRNA Target Filter of QIAGEN’s Ingenuity Pathway Analysis (IPA, QIAGEN Redwood City, CA, USA, www.qiagen.com/ingenuity), the software generated a network including the selected microRNAs (miRNAs or miR) and their mRNA targets, filtered by coronary artery disease, thrombosis, abortion and cerebrovascular dysfunction. Only targets experimentally observed and predicted with high confidence are shown and related by direct interactions to their specific miRNA regulators.
